PPP3R1: pathway-derived functional interactions
Reactome functional interaction network. Organism: Homo sapiens.

- PPP3R1 acts on [catalysis, same complex, shared input] NFATC1, NFATC2, NFATC3.
- PPP3R1 acts on [catalysis] BAD, NFATC4, PPP1R1B, SFN, YWHAB, YWHAE, YWHAG, YWHAH, YWHAQ, YWHAZ.
- PPP3R1 is functionally linked, without direction, to [same complex, same reaction] CALM3.
- PPP3R1 is functionally linked, without direction, to [same complex] PPP3CA, PPP3CB, PPP3CC.
- PPP3R1 is inhibited by (-) [inhibition] FKBP1A, PPIA.